Pathway: terpenoid biosynthesis
Organism: Humicola fuscoatra (Tomato root rot fungus)

Class: Secondary metabolite biosynthesis

Member: Terpene cyclase-glycosyl transferase fusion protein fsoA, gene fsoA, UniProt P9WEH1, EC 5.4.99.-, 2.4.1.-
  (S)-2,3-epoxysqualene => isomotiol [RHEA:82723] PMID:38654452
  isomotiol + UDP-alpha-D-glucose => 3-O-(beta-D-glucopyranosyl)-isomotiol + UDP + H(+) [RHEA:82735] PMID:38654452
  2alpha-hydroxyisomotiol + UDP-alpha-D-glucose => 3-O-(beta-D-glucopyranosyl)-2alpha-hydroxyisomotiol + UDP + H(+) [RHEA:82739] PMID:38654452
  Function: Terpene cyclase-glycosyl transferase fusion protein; part of the gene cluster that mediates the biosynthesis of the enfumafungin-type antibiotic, fuscoatroside (PubMed:38654452). Within the pathway, fsoA plays two important roles, the cyclization of 2,3(S)-oxidosqualene into isomotiol via its terpene cyclase (TC) domain and the C3 glycosylation of several intermediates via its glycosyltransferase (GT) domain (PubMed:38654452). The fuscoatroside biosynthesis is initiated by the cyclization of 2,3(S)-oxidosqualene through FsoA's TC domain, leading to the formation of the fernane skeleton isomotiol, harboring a fernane triterpene skeleton with a C8-C9 double bond. Subsequently, C2-alpha-hydroxylation mediated by fsoD results in the production of 2-alpha-hydroxy-isomotiol, which is further acetylated by fsoF. The GT domain of FsoA may convert isomotiol, 2-alpha-hydroxy-isomotiol, and the acetylated derivative of 2-alpha-hydroxy-isomotiol into their corresponding glycosides 3-O-(beta-D-glucopyranosyl)-isomotiol, 3-O-(beta-D-glucopyranosyl)-2-alpha-hydroxy-isomotiol, and 3-O-(beta-D-glucopyranosyl)-2-alpha-acetoxy-isomotiol, which then undergo oxidative cleavage under the action of fsoE to form s 2-deacetoxy-fuscoatroside, 2-deacetyl-fuscoatroside, and fuscoatroside, respectively. Although hydroxylation followed by acetylation of 3-O-(beta-D-glucopyranosyl)-isomotiol and 2-deacetoxy-fuscoatroside by fsoD and fsoF could not be ruled out, this process is likely to occur with difficulty due to bulky steric hindrance caused by the presence of a glycan at C3 in these compounds. Interestingly, fsoE can also utilize the aglycones isomotiol and 2-alpha-hydroxy-isomotiol as substrates to generate 19-beta-hydroxy-isomotiol and 2-alpha,19-beta-dihydroxy-isomotiol, respectively. These reactions occur with lower efficiency. Finally, fsoE can further convert 2-alpha,19-beta-dihydroxy-isomotiol into 2-alpha-hydroxy-ismotiol-19-one and 2-alpha-hydroxy-ismotiol-19-one into 2-deacetyl-3-deglucopyranosyl-fuscoatroside (PubMed:38654452).
  Evidence for the pathway: experimental (PMID:38654452)
Member: Cytochrome P450 monooxygenase fsoD, gene fsoD, UniProt P9WEH0, EC 1.-.-.-
  isomotiol + reduced [NADPH--hemoprotein reductase] + O2 => 2alpha-hydroxyisomotiol + oxidized [NADPH--hemoprotein reductase] + H2O + H(+) [RHEA:82727] PMID:38654452
  Cofactors: heme
  Location: Membrane; Single-pass membrane protein
  Evidence for the pathway: experimental (PMID:38654452)
Member: Cytochrome P450 monooxygenase fsoE, gene fsoE, UniProt P9WEG9, EC 1.-.-.-
  3-O-(beta-D-glucopyranosyl)-isomotiol + 2 reduced [NADPH--hemoprotein reductase] + 2 O2 => 2-deacetoxyfuscoatroside + 2 oxidized [NADPH--hemoprotein reductase] + 2 H2O + 3 H(+) [RHEA:82747] PMID:38654452
  3-O-(beta-D-glucopyranosyl)-2alpha-hydroxyisomotiol + 2 reduced [NADPH--hemoprotein reductase] + 2 O2 => 2-deacetylfuscoatroside + 2 oxidized [NADPH--hemoprotein reductase] + 2 H2O + 3 H(+) [RHEA:82751] PMID:38654452
  3-O-(beta-D-glucopyranosyl)-2alpha-acetoxyisomotiol + 2 reduced [NADPH--hemoprotein reductase] + 2 O2 => fuscoatroside + 2 oxidized [NADPH--hemoprotein reductase] + 2 H2O + 3 H(+) [RHEA:82755] PMID:38654452
  isomotiol + reduced [NADPH--hemoprotein reductase] + O2 => 19beta-hydroxyisomotiol + oxidized [NADPH--hemoprotein reductase] + H2O + H(+) [RHEA:82759] PMID:38654452
  2alpha-hydroxyisomotiol + reduced [NADPH--hemoprotein reductase] + O2 => 2alpha,19beta-dihydroxyisomotiol + oxidized [NADPH--hemoprotein reductase] + H2O + H(+) [RHEA:82763] PMID:38654452
  2alpha,19beta-dihydroxyisomotiol + reduced [NADPH--hemoprotein reductase] + O2 => 2alpha-hydroxyismotiol-19-one + oxidized [NADPH--hemoprotein reductase] + 2 H2O + H(+) [RHEA:82767] PMID:38654452
  2alpha-hydroxyismotiol-19-one + 2 reduced [NADPH--hemoprotein reductase] + O2 => 2-deacetyl,3-deglucopyranosyl-fuscoatroside + 2 oxidized [NADPH--hemoprotein reductase] + H2O + 3 H(+) [RHEA:82771] PMID:38654452
  Cofactors: heme
  Location: Membrane; Single-pass membrane protein
  Evidence for the pathway: experimental (PMID:38654452)
Member: Acetyltransferase fsoF, gene fsoF, UniProt P9WEG8, EC 2.3.1.-
  3-O-(beta-D-glucopyranosyl)-2alpha-hydroxyisomotiol + acetyl-CoA => 3-O-(beta-D-glucopyranosyl)-2alpha-acetoxyisomotiol + CoA [RHEA:83523] PMID:38654452
  2-deacetylfuscoatroside + acetyl-CoA => fuscoatroside + CoA [RHEA:83527] PMID:38654452
  Location: Membrane; Multi-pass membrane protein
  Function: Terpene cyclase-glycosyl transferase fusion protein; part of the gene cluster that mediates the biosynthesis of the enfumafungin-type antibiotic, fuscoatroside (PubMed:38654452). Within the pathway, fsoF catalyzes the acetylation of C2-alpha-OH following the C2 hydroxylation by the cytochrome monooxygenase fsoD (PubMed:38654452). The fuscoatroside biosynthesis is initiated by the cyclization of 2,3(S)-oxidosqualene through FsoA's terpene cyclase (TC) domain, leading to the formation of the fernane skeleton isomotiol, harboring a fernane triterpene skeleton with a C8-C9 double bond. Subsequently, C2-alpha-hydroxylation mediated by fsoD results in the production of 2-alpha-hydroxy-isomotiol, which is further acetylated by fsoF. The glycosyltransferase (GT) domain of FsoA may convert isomotiol, 2-alpha-hydroxy-isomotiol, and the acetylated derivative of 2-alpha-hydroxy-isomotiol into their corresponding glycosides 3-O-(beta-D-glucopyranosyl)-isomotiol, 3-O-(beta-D-glucopyranosyl)-2-alpha-hydroxy-isomotiol, and 3-O-(beta-D-glucopyranosyl)-2-alpha-acetoxy-isomotiol, which then undergo oxidative cleavage under the action of fsoE to form s 2-deacetoxy-fuscoatroside, 2-deacetyl-fuscoatroside, and fuscoatroside, respectively. Although hydroxylation followed by acetylation of 3-O-(beta-D-glucopyranosyl)-isomotiol and 2-deacetoxy-fuscoatroside by fsoD and fsoF could not be ruled out, this process is likely to occur with difficulty due to bulky steric hindrance caused by the presence of a glycan at C3 in these compounds. Interestingly, fsoE can also utilize the aglycones isomotiol and 2-alpha-hydroxy-isomotiol as substrates to generate 19-beta-hydroxy-isomotiol and 2-alpha,19-beta-dihydroxy-isomotiol, respectively. These reactions occur with lower efficiency. Finally, fsoE can further convert 2-alpha,19-beta-dihydroxy-isomotiol into 2-alpha-hydroxy-ismotiol-19-one and 2-alpha-hydroxy-ismotiol-19-one into 2-deacetyl-3-deglucopyranosyl-fuscoatroside (PubMed:38654452).
  Evidence for the pathway: experimental (PMID:38654452)
